A biochemical reaction

[Equation]
6-Deoxy-6-sulfo-D-fructose + D-Glyceraldehyde 3-phosphate <=> D-Xylulose 5-phosphate + 4-Deoxy-4-sulfo-D-erythrose

[Compounds]
  D-Glyceraldehyde 3-phosphate (C00118, C3H7O6P)
  D-Xylulose 5-phosphate (C00231, C5H11O8P)
  6-Deoxy-6-sulfo-D-fructose (C20830, C6H12O8S)
  4-Deoxy-4-sulfo-D-erythrose (C22510, C4H8O6S)

[Substrate-product pairs]
  6-Deoxy-6-sulfo-D-fructose / 4-Deoxy-4-sulfo-D-erythrose (RC00226)

[Pathways]
  Sulfoquinovose metabolism (map00566)
  Metabolic pathways (map01100)

[Modules]
  Sulfoquinovose degradation, beta-sulfoquinovose => isethionate (M01052)

This reaction is 6-deoxy-6-sulfo-D-fructose:D-glyceraldehyde-3-phosphate glycolaldehydetransferase.
KEGG reaction R13000

[Enzymes]
  6-deoxy-6-sulfo-D-fructose transketolase (EC 2.2.1.15)

[Orthologs]
  6-deoxy-6-sulfo-D-fructose transketolase subunit SqwG (sqwG, K28644)
  6-deoxy-6-sulfo-D-fructose transketolase subunit SqwH (sqwH, K28645)

[Cross-references]
  RHEA: 70806
